Tnfsf4 (MGI:MGI:104511)
Organism: Mus musculus
Type: Gene Ontology causal activity model

Annotated activities:
- Tnfsf4 acts causally upstream of or within inflammatory response [physical interaction: PMID 14635034]
- Tnfsf4 acts causally upstream of or within negative regulation of cytokine production [physical interaction: PMID 14635034]
- Tnfsf4 acts causally upstream of or within cholesterol metabolic process [mutant phenotype: PMID 3473481]
- Tnfsf4 has tumor necrosis factor receptor binding; input Tnfrsf4 [physical interaction: PMID 14635034]